Organism: Homo sapiens

Receptors in cell-cell communication lists:
- SDC1 (Syndecan-1): listed by CellTalkDB, Cellinker (via LIANA), ConnectomeDB2025, LIANA consensus, LRdb, NicheNet v2, OmniPath ligrecextra, Ramilowski 2015, connectomeDB2020, iTALK; secreted ligand; literature supported; PMID 16982797, 23504321
- VTN (Vitronectin): listed by Qiao 2014

Ligand: LACRT
Protein name: Extracellular glycoprotein lacritin